Text mining of the figure suggests these Homo sapiens genes: ANAPC5, BMPR2, GNB4, ADAR, ITGB8, STAU1, TGFBR1, ACVR1

Caption: Possible roles of lncRNAs played in the context of RNA-RNA interactions. (a) Modulating alternative splicing events through masking splice sites and other splicing signals (b) Abrogation of miRNA functions by blocking miRNA target sites; (c) Triggering RNA editing by creating dsRNA substrates for ADAR enzymes (d) Guiding protein-coding transcripts to degradation in a SMD pathway. Provided are examples of lncRNAs and differentially expressed genes predicted to be under their control. The genes belong to TGF-β, Hippo and Wnt-related signaling pathways and they all are downregulated in KTCN (marked with down arrows).
Paper: KTCNlncDB—a first platform to investigate lncRNAs expressed in human keratoconus and non-keratoconus corneas. Michał W. Szcześniak, et al. Database (Oxford). 2017;2017:baw168. PMC5225396, F1
Pathway figure: Possible roles of lncRNAs played in the context of RNA-RNA interactions
